2-hydroxy-2-methylpropanoate (cpd33712) in ModelSEED biochemistry

formula C4H7O3, charge -1, mass 103.097; SMILES CC(C)(O)C(=O)[O-]; InChIKey BWLBGMIXKSTLSX-UHFFFAOYSA-M

Synonyms: 2-hydroxyisobutanoate; 2-hydroxyisobutyrate; 2-hydroxyisobutyric acid; 2-methyllactate; alpha-hydroxy-alpha-methylpropanoate; alpha-hydroxy-alpha-methylpropionate; alpha-hydroxyisobutanoate; alpha-hydroxyisobutyrate

MetaCyc CPD-19014; ChEBI 19641

Formed in:
- H2O + NAD + 2-hydroxy-2-methylpropanal => NADH + 2 H+ + 2-hydroxy-2-methylpropanoate (rxn45916, EC 1.2.1.98)
- 2 H2O + Acetone cyanhydrin => NH3 + 2-hydroxy-2-methylpropanoate (rxn46934)
- H2O + 2-hydroxyisobutyramide => NH3 + 2-hydroxy-2-methylpropanoate (rxn48481)
- H2O + N(6)-(2-hydroxyisobutanoyl)-L-lysyl-[protein] <=> 2-hydroxy-2-methylpropanoate + L-lysyl-[protein] (rxn56678)
Consumed in:
- ATP + CoA + 2-hydroxy-2-methylpropanoate <=> PPi + AMP + 2-hydroxy-2-methylpropanoyl-CoA (rxn40616, EC 6.2.1.M4)